FoxO4 interacts with the sterol regulatory factor SREBP2 and the hypoxia inducible factor HIF2A at the CYP51 promoter
FoxO4 interacts with the sterol regulatory factor SREBP2 and the hypoxia inducible factor HIF2α at the CYP51 promoter. Jun Zhu, et al. J Lipid Res. 2014 Mar;55(3):431-442. PMC3934728, F1

Condensed diagram for the distant cholesterol biosynthesis pathway showing the CYP51 enzymatic step, which can occur either immediately after lanosterol synthesis in the Bloch arm of the pathway or following reduction of lanosterol at C24 by dihydrocholesterol reductase 24 (DHCR24) in the Kandutsch-Russell arm of the pathway.
